# Gibberellin A4 <=> Gibberellin A1
KEGG reaction R06619

Equation
Gibberellin A4 <=> Gibberellin A1

Compounds
- Gibberellin A1 (C00859, C19H24O6)
- Gibberellin A4 (C11864, C19H24O5)

Substrate-product pairs
- Gibberellin A1 / Gibberellin A4 (RC01581)

Pathways
- Diterpenoid biosynthesis (map00904)
- Metabolic pathways (map01100)
- Biosynthesis of secondary metabolites (map01110)

Modules
- Gibberellin A1 biosynthesis, GGPP => GA1 (M00929)

Orthologs
- cytochrome P450 monooxygenase 3 (P450III, CYP69A, K12919)

Comment
- Cytochrome P450 monooxygenase, P450III
